A KEGG ortholog group

Functional classification
KEGG Orthology (KO) > Brite Hierarchies > Protein families: signaling and cellular processes > Prokaryotic defense system
Prokaryotic defense system > CRISPR-Cas system > Type III CRISPR-Cas system > Type III signiture cas proteins

Name of this ortholog: CRISPR-associated protein Csm1
KEGG ortholog K07016
Symbol: csm1, cas10

Genes in model organisms
Mycobacterium tuberculosis H37Rv: Rv2823c

Cross-references
COG: COG1353

References
Ramia NF et al. Staphylococcus epidermidis Csm1 is a 3'-5' exonuclease. Nucleic Acids Res 42:1129-38 (2014) doi:10.1093/nar/gkt914
